5-phospho-alpha-D-ribose 1-diphosphate biosynthesis in Escherichia coli O157:H7

Class: Metabolic intermediate biosynthesis

Sub-pathway: 5-phospho-alpha-D-ribose 1-diphosphate from D-ribose 5-phosphate (route I)
Step 1 of 1: Ribose-phosphate pyrophosphokinase, gene prs (Z1978), UniProt P0A719, EC 2.7.6.1
  D-ribose 5-phosphate + ATP = 5-phospho-alpha-D-ribose 1-diphosphate + AMP + H(+) [RHEA:15609]
  Cofactors: Mg(2+)
  Location: Cytoplasm
  Evidence for the pathway: by sequence model

Sub-pathway: 5-phospho-alpha-D-ribose 1-diphosphate from D-ribose 5-phosphate (route II)
Step 3 of 3: Ribose 1,5-bisphosphate phosphokinase PhnN, gene phnN (Z5697), UniProt Q8X5P4, EC 2.7.4.23
  alpha-D-ribose 1,5-bisphosphate + ATP = 5-phospho-alpha-D-ribose 1-diphosphate + ADP [RHEA:20109]
  Evidence for the pathway: by sequence model
